Proteasomal Pup-dependent pathway in Rhodococcus jostii (strain RHA1)

Class: Protein degradation

Member: Proteasome-associated ATPase, gene arc (RHA1_ro00849), UniProt Q0SIF4
  Function: ATPase which is responsible for recognizing, binding, unfolding and translocation of pupylated proteins into the bacterial 20S proteasome core particle. May be essential for opening the gate of the 20S proteasome via an interaction with its C-terminus, thereby allowing substrate entry and access to the site of proteolysis. Thus, the C-termini of the proteasomal ATPase may function like a 'key in a lock' to induce gate opening and therefore regulate proteolysis.
  Evidence for the pathway: by sequence model
Member: Pup--protein ligase, gene pafA (RHA1_ro00841), UniProt Q0SIG2, EC 6.3.1.19
  ATP + [prokaryotic ubiquitin-like protein]-L-glutamate + [protein]-L-lysine = ADP + phosphate + N(6)-([prokaryotic ubiquitin-like protein]-gamma-L-glutamyl)-[protein]-L-lysine.
  Evidence for the pathway: by sequence model
Member: Proteasome subunit alpha, gene prcA (RHA1_ro00843), UniProt Q0SIG0
  Regulation: The formation of the proteasomal ATPase ARC-20S proteasome complex, likely via the docking of the C-termini of ARC into the intersubunit pockets in the alpha-rings, may trigger opening of the gate for substrate entry. Interconversion between the open-gate and close-gate conformations leads to a dynamic regulation of the 20S proteasome proteolysis activity.
  Location: Cytoplasm
  Function: Component of the proteasome core, a large protease complex with broad specificity involved in protein degradation.
  Evidence for the pathway: by sequence model
Member: Proteasome subunit beta, gene prcB (RHA1_ro00844), UniProt Q0SIF9, EC 3.4.25.1
  Cleavage of peptide bonds with very broad specificity.
  Regulation: The formation of the proteasomal ATPase ARC-20S proteasome complex, likely via the docking of the C-termini of ARC into the intersubunit pockets in the alpha-rings, may trigger opening of the gate for substrate entry. Interconversion between the open-gate and close-gate conformations leads to a dynamic regulation of the 20S proteasome proteolysis activity.
  Location: Cytoplasm
  Function: Component of the proteasome core, a large protease complex with broad specificity involved in protein degradation.
  Evidence for the pathway: by sequence model
Member: Prokaryotic ubiquitin-like protein Pup, gene pup (RHA1_ro00845), UniProt Q0SIF8
  Function: Protein modifier that is covalently attached to lysine residues of substrate proteins, thereby targeting them for proteasomal degradation. The tagging system is termed pupylation.
  Evidence for the pathway: by sequence model
